UMP biosynthesis via de novo pathway in Listeria monocytogenes serotype 4a (strain HCC23)

Class: Pyrimidine metabolism

Sub-pathway: (S)-dihydroorotate from bicarbonate
Step 1 of 3: Carbamoyl phosphate synthase large chain, gene carB (LMHCC_0721), UniProt B8DDR7, EC 6.3.4.16, 6.3.5.5
  hydrogencarbonate + L-glutamine + 2 ATP + H2O = carbamoyl phosphate + L-glutamate + 2 ADP + phosphate + 2 H(+) [RHEA:18633]
  hydrogencarbonate + NH4(+) + 2 ATP = carbamoyl phosphate + 2 ADP + phosphate + 2 H(+) [RHEA:18029]
  Cofactors: Mg(2+), Mn(2+)
  Evidence for the pathway: by sequence model
Step 2 of 3: Aspartate carbamoyltransferase catalytic subunit, gene pyrB (LMHCC_0718), UniProt B8DDR4, EC 2.1.3.2
  carbamoyl phosphate + L-aspartate = N-carbamoyl-L-aspartate + phosphate + H(+) [RHEA:20013]
  Evidence for the pathway: by sequence model
Step 3 of 3: Dihydroorotase, gene pyrC (LMHCC_0719), UniProt B8DDR5, EC 3.5.2.3
  (S)-dihydroorotate + H2O = N-carbamoyl-L-aspartate + H(+) [RHEA:24296]
  Cofactors: Zn(2+)
  Evidence for the pathway: by sequence model

Sub-pathway: orotate from (S)-dihydroorotate (NAD(+) route)
Step 1 of 1: Dihydroorotate dehydrogenase B (NAD(+)), catalytic subunit, gene pyrD (LMHCC_0723), UniProt B8DDR9, EC 1.3.1.14
  (S)-dihydroorotate + NAD(+) = orotate + NADH + H(+) [RHEA:13513]
  Cofactors: FMN
  Location: Cytoplasm
Step 1 of 1: Dihydroorotate dehydrogenase B (NAD(+)), electron transfer subunit, gene pyrK (LMHCC_0722), UniProt B8DDR8
  Cofactors: [2Fe-2S] cluster, FAD
  Function: Responsible for channeling the electrons from the oxidation of dihydroorotate from the FMN redox center in the PyrD type B subunit to the ultimate electron acceptor NAD(+).
  Evidence for the pathway: by sequence model

Sub-pathway: UMP from orotate
Step 2 of 2: Orotidine 5'-phosphate decarboxylase, gene pyrF (LMHCC_0724), UniProt B8DDS0, EC 4.1.1.23
  orotidine 5'-phosphate + H(+) = UMP + CO2 [RHEA:11596]
  Evidence for the pathway: by sequence model
